Caption: Immunogenic Cell Death (ICD) and Tolerogenic Cell Death (TCD). Immunogenic cell death can be induced by a variety of mechanisms that are still being defined, including low dose radiation, low dose chemotherapy, oncolytic viruses and others. ICD triggers translocation or release of DAMP factors from the dying cell in distinct spatiotemporal patterns that shape the subsequent immune response. DAMPs engage with receptors on antigen presenting cells (APCs) and, in combination with tumor-associated antigens and type I IFN, trigger APC activation, maturation, and trafficking to draining lymph nodes. This process can be augmented with TLR agonists in some instances. Once in the lymph node, APCs engage with cognate T cells and drive T cell activation and proliferation. T cells then traffic to the tumor via CXCL9/10/11 gradients induced by type I IFN signaling in tumor cells, which can result in rapid tumor elimination and generation of long term protective immune memory. In contrast, TCD including most forms of apoptosis is a non-inflammatory pathway for cell death which is characterized by membrane blebbing and loss of DAMP secretion, with sequestration of high-mobility group protein 1 (HMGB1) and phosphatidylserine exposure on the cell surface. Consequently, pro-inflammatory cytokines including IL-1 and TNF are not released to activate endothelium and recruit other T cells. Ectonucleotidases CD39 and CD73 degrade ICD-associated ATP to adenosine thereby inhibiting T and NK cell responses with expression of the A2A adenosine receptor (ADORA2A). This mechanism is used by regulatory T cells (Treg) and inhibits T cell effector function. An immunosuppressive environment characterized by enhanced myeloid derived suppressor cells and regulatory T cells is established while T cells fail to activate and form a productive immune response
Paper: Toward a comprehensive view of cancer immune responsiveness: a synopsis from the SITC workshop. Davide Bedognetti, et al. J Immunother Cancer. 2019;7:131. PMC6529999, F3
Pathway figure: Immunogenic Cell Death (ICD) and Tolerogenic Cell Death (TCD)
